A KEGG ortholog group

[Pathways]
* Cell adhesion molecules (map04514)
* Cadherin signaling (map04519)

[Functional classification]
* KEGG Orthology (KO) > Brite Hierarchies > Protein families: signaling and cellular processes > Cell adhesion molecules
* Cell adhesion molecules > Cadherins > Major cadherins

This ortholog is cadherin 4, type 1, R-cadherin.
KEGG ortholog K06797
Symbol: CDH4

[Genes in model organisms]
* Homo sapiens (human): CDH4
* Mus musculus (house mouse): Cdh4
* Rattus norvegicus (rat): Cdh4

[References]
* Suzuki S et al. Diversity of the cadherin family: evidence for eight new cadherins in nervous tissue. Cell Regul 2:261-70 (1991) PMID:2059658
* Potter E et al. The cadherin-catenin system: implications for growth and differentiation of endocrine tissues. Endocr Rev 20:207-39 (1999) doi:10.1210/edrv.20.2.0362
